Organism: Xanthomonas campestris pv. campestris (strain ATCC 33913 / DSM 3586 / NCPPB 528 / LMG 568 / P 25)

Sub-pathway: UDP from UMP (UMPK route)
Step 1 of 1: Uridylate kinase, gene pyrH (XCC1371), UniProt P59009, EC 2.7.4.22
  UMP + ATP = UDP + ADP [RHEA:24400]
  Regulation: Inhibited by UTP.
  Location: Cytoplasm
  Evidence for the pathway: by sequence model

Sub-pathway: CTP from UDP
Step 2 of 2: CTP synthase, gene pyrG (XCC1697), UniProt Q8P9Z6, EC 6.3.4.2
  UTP + L-glutamine + ATP + H2O = CTP + L-glutamate + ADP + phosphate + 2 H(+) [RHEA:26426]
  L-glutamine + H2O = L-glutamate + NH4(+) [RHEA:15889]
  UTP + NH4(+) + ATP = CTP + ADP + phosphate + 2 H(+) [RHEA:16597]
  Regulation: Allosterically activated by GTP, when glutamine is the substrate; GTP has no effect on the reaction when ammonia is the substrate. The allosteric effector GTP functions by stabilizing the protein conformation that binds the tetrahedral intermediate(s) formed during glutamine hydrolysis. Inhibited by the product CTP, via allosteric rather than competitive inhibition.
  Function: Catalyzes the ATP-dependent amination of UTP to CTP with either L-glutamine or ammonia as the source of nitrogen. Regulates intracellular CTP levels through interactions with the four ribonucleotide triphosphates.
  Evidence for the pathway: by sequence model

Pathway: CTP biosynthesis via de novo pathway (pyrimidine metabolism) in Xanthomonas campestris pv. campestris (strain ATCC 33913 / DSM 3586 / NCPPB 528 / LMG 568 / P 25).
